PM2.5 Exposure and Asthma Development: The Key Role of Oxidative Stress
PM2.5 Exposure and Asthma Development: The Key Role of Oxidative Stress. Kaimeng Liu, et al. Oxid Med Cell Longev. 2022;2022:3618806. PMC9001082, F4

The mechanisms of PM2.5-induced asthma. Exposure to PM2.5 can damage airway epithelial cells, cause lung inflammation and oxidative stress, and induce the release of proinflammatory cytokines (IL-6, IL-8, and TNF-α). Meanwhile, exposure to PM2.5 causes airway epithelial cells and the endoplasmic reticulum release calcium ions, which activates and phosphorylates the MAPK family, leading to increased gene transcription (NF-κB, AP-1), promoting the release of IL-6, IL-8, and TNF-α, thus activating T2 inflammatory response and inducing airway hyperresponsiveness. In addition, exposure to PM2.5 can induce autophagy through the PI3K/Akt/mTOR signaling pathway and elevate autophagy by affecting the expression of nitric oxide synthase 2 (NOS2) and the production of NO, as well as TGF-β1 expression, causing airway remodeling. SOD: superoxide dismutase; HO-1: heme oxygenase 1; AHR: airway hyperresponsiveness.

Candidate Homo sapiens genes, from OCR of the figure and alias matching: MTOR, NOS2, KEAP1, AHR
Candidate Mus musculus genes, from OCR of the figure and alias matching: Mtor, Nos2, 106821731, Keap1, T2, Ahr
